Caption: Differential regulation of phenylpropanoid biosynthesis pathway in M. nana peel under the influence of UV-C irradiation as compared to control. Number in the boxes represent E.C. numbers of the enzymes. Red and green color indicates upregulation and downregulation of genes in response to UV-C treatment.
Paper: Combined Transcriptome and Metabolome Analysis of Musa nana Laur. Peel Treated With UV-C Reveals the Involvement of Key Metabolic Pathways. Ming-zhong Chen, et al. Front Genet. 2021;12:792991. PMC8830439, F4
Pathway figure: Combined Transcriptome and Metabolome Analysis of Musa nana Laur. Peel Treated With UV-C Reveals the Involvement of Key Metabolic Pathways
